Organism: Drosophila melanogaster

Components:
1. di-mu-sulfido-diiron (CHEBI:190135)
2. tri-mu-sulfido-mu3-sulfido-triiron (CHEBI:21137)
3. tetra-mu3-sulfido-tetrairon (CHEBI:49883)
4. FAD(3-) (CHEBI:57692)
5. SdhB (Succinate dehydrogenase [ubiquinone] iron-sulfur subunit, mitochondrial, UniProt P21914)
6. SdhA (Succinate dehydrogenase [ubiquinone] flavoprotein subunit, mitochondrial, UniProt Q94523)
7. SdhD (Succinate dehydrogenase [ubiquinone] cytochrome b small subunit, mitochondrial, UniProt Q9VCI5)
8. SdhC (UniProt Q9VGS3)

EC: 1.3.5.1
Rhea reactions: RHEA:40523
Evidence: biological system reconstruction evidence based on inference from background scientific knowledge used in manual assertion (ECO:0005547)
References: PMID 37823874

Complex: Mitochondrial respiratory chain complex II
Complex Portal accession: CPX-8622
Also called: Respiratory chain complex II; Succinate dehydrogenase complex

Key role in aerobic respiration, in which mitochondrial enzymes accept electrons from electron carriers reduced in glycolysis and the tricarboxylic acid cycle. Catalyzes the oxidation of succinate to fumarate as part of tricarboxylic acid cycle and and transfers the electrons to coenzyme Q of the respiratory chain to form ubiquinol. Under most conditions the electrons are used to reduce oxygen, allowing ATP synthesis. SDHA and SDHB form the catalytic dimer that is anchored to the matrix surface of the mitochondrial inner membrane by SDHC and SDHD, integral membrane proteins of the membrane dimer. Electrons flow from succinate to the FAD, and sequentially through the [2Fe:2S], the [4Fe:4S], and the [3Fe:4S] clusters. From there, electrons enter the membrane dimer which contains a b-type heme and the active site for ubiquinone reduction.

Gene Ontology: respiratory chain complex II (succinate dehydrogenase) (GO:0045273); mitochondrial inner membrane (GO:0005743); mitochondrial electron transport, succinate to ubiquinone (GO:0006121); succinate dehydrogenase (ubiquinone) activity (GO:0008177)